Temocapril Metabolism Pathway
Source: PathBank, through Pathway Commons. Organism: Homo sapiens.
These relations were computed from reaction records, so a cited paper may support only one of the underlying steps.

Binary relations derived from the pathway's reactions:
temocapril is used to produce Temocaprilat.

Genes (0): 
Small molecules (2): Temocaprilat; temocapril